Kinetic measurements of one enzymatic reaction
SARS coronavirus: SARS coronavirus main proteinase (EC 3.4.22.69), 1a (P0C6U8), rep (P0C6X7). Source: Screening of drugs by FRET analysis identifies inhibitors of SARS-CoV 3CL protease (PMID 15950190).
  - forward direction; rate law Michaelis-Menten; recombinant; 37 °C; Km(ABZ-SAVLQSGFRK(DNP)-NH2) 1.6e-05 ± 1.1e-06 M, concentration(unknown compound) 2e-08 M, Vmax 0.0001133 ± 3.333e-06 mol s^-1 g^-1
  - forward direction; inhibited by Hexachlorophene; rate law Competitive inhibition; recombinant; 25 °C; concentration(unknown compound) 2e-08 M, Km(ABZ-SAVLQSGFRK(DNP)-NH2) 3.5e-05 ± 3.4e-06 M, concentration(Hexachlorophene) 0 to 3e-05 M, Km(ABZ-SAVLQSGFRK(DNP)-NH2) 0.000121 ± 4.4e-06 M, Km(ABZ-SAVLQSGFRK(DNP)-NH2) 2e-05 ± 1.6e-06 M, IC50(Hexachlorophene) 5e-06 M, Ki(Hexachlorophene) 4e-06 M
  - forward direction; inhibited by [2-(2-Acetyloxy-3,5,6-trichlorophenyl)sulfanyl-3,4,6-trichlorophenyl] acetate
  - forward direction; inhibited by Triclosan
SARS coronavirus: SARS coronavirus main proteinase (EC 3.4.22.69), 1a (P0C6U8), rep (P0C6X7). Source: Increase of SARS-CoV 3CL peptidase activity due to macromolecular crowding effects in the milieu composition (PMID 21087086).
  - forward direction; rate law Michaelis-Menten; recombinant; pH 7.5, 25 °C; kcat/Km(ABZ-SAVLQSGFRK(DNP)-NH2) 4400 M^-1 s^-1, kcat 0.07 ± 0.001 s^-1, Km(ABZ-SAVLQSGFRK(DNP)-NH2) 1.6e-05 ± 3e-06 M, concentration(unknown compound) 4.8e-07 M, Kd(unknown compound) 1.5e-06 ± 6e-07 M
  - forward direction; activated by Sodium sulfate; rate law Michaelis-Menten; recombinant; pH 7.5, 25 °C; concentration(Sodium sulfate) 1 M, Kd(unknown compound) 1.7e-06 ± 6e-07 M, kcat 3.3 ± 0.14 s^-1, kcat/Km(ABZ-SAVLQSGFRK(DNP)-NH2) 1.44e+06 M^-1 s^-1, Km(ABZ-SAVLQSGFRK(DNP)-NH2) 2.4e-06 ± 4e-07 M, concentration(unknown compound) 5e-08 M
SARS coronavirus: SARS coronavirus main proteinase (EC 3.4.22.69), rep (P0C6X7), 1a (P0C6U8). Source: Screening of drugs by FRET analysis identifies inhibitors of SARS-CoV 3CL protease (PMID 15950190).
  - forward direction; inhibited by 4-Chloro-2-(5-chloro-2-hydroxy-3-nitrophenyl)sulfanyl-6-nitrophenol
  - forward direction; inhibited by Nelfinavir
  values for wildtype 3CLpro (aa 3241-3546), 37.0 °C: Km(ABZ-SAVLQSGFRK(DNP)-NH2) 1.6e-05 M
  values for wildtype 3CLpro (aa 3241-3546), 25.0 °C: Km(ABZ-SAVLQSGFRK(DNP)-NH2) 0.000121 M, Km(ABZ-SAVLQSGFRK(DNP)-NH2) 3.5e-05 M, Km(ABZ-SAVLQSGFRK(DNP)-NH2) 2e-05 M

Reaction: H2O + ABZ-SAVLQSGFRK(DNP)-NH2 <-> SGFRK(DNP)-NH2 + ABZ-SAVLQ (SABIO-RK)